A KEGG ortholog group

## Functional classification
- KEGG Orthology (KO) > Brite Hierarchies > Protein families: signaling and cellular processes > Transporters
- Transporters > Major facilitator superfamily (MFS) > Drug transporters > Drug:H+ antiporter-2 (14 spanner) (DHA2) family

Name of this ortholog: MFS transporter, DHA2 family, methylenomycin A resistance protein
KEGG ortholog K08166
Symbol: mmr

## Genes in model organisms
- Bacillus subtilis subsp. subtilis 168: mmr
- Pseudomonas aeruginosa PAO1: PA1316

## Cross-references
- COG: COG0477
- TC: 2.A.1.3.10
